Caption: Mechanisms of acetic acid stress response in S. cerevisiae cells. When yeast cells utilize acetic acid as the sole carbon source acetate anion enters cells through either Jen1p or Ady2p monocarboxylate transporter where it is converted into acetyl-CoA which enters the TCA or the glyoxylate cycle. Both acetate transport and metabolism are inhibited by glucose. At low pH (pKa = 4.76), in the presence of glucose, acetic acid enters cells in its undissociated form by facilitated diffusion through Fps1p aquaglyceroporin channel, where more neutral cytosolic pH causes its dissociation into acid anions and protons. Concomitant cytoplasmic acidification by protons induces the activation of the Pma1p, a plasma membrane ATPase that pumps protons out of the cell. Acetic acid challenge may activate Hog1p, a MAP-kinase involved in phosphorylation and subsequent ubiquitination, endocytosis, and final vacuolar degradation of Fps1p, and transcription factor Haa1p enabling cells to adapt to varied levels of acetic acid. On the other hand, lethal concentrations of acetic acid induce ROS accumulation, cyt c release and mitochondrial dysfunction, caspase-like activity increase leading eventually to cell death (AA-PCD), with chromatin condensation and nuclear DNA fragmentation occurring as PCD hallmarks. AA-PCD can occur in YCA1-dependent or YCA1-independent manner. RTG signaling pathway is proposed to be activated in certain growth conditions causing AA-PCD resistance and cell adaptation to acetic acid stress (see text for details). RTG pathway is linked to TOR and Ras signaling pathways, where the former has an inhibitory effect on Rtg1/3-dependent gene expression, and the latter enhances retrograde response. Hyperactivation of Ras–cAMP–PKA pathway can lead to mitochondrial dysfunction, ROS production and apoptosis. Cell adaptation and acetate metabolic pathways (green arrows) and AA-PCD pathways (red arrows) are shown. COX, cyt c oxidase; RCI, respiratory control index; ROS, reactive oxygen species; TCA, tricarboxylic acid.
Paper: Molecular mechanisms of Saccharomyces cerevisiae stress adaptation and programmed cell death in response to acetic acid. Sergio Giannattasio, et al. Front Microbiol. 2013;4:33. PMC3576806, F1
Pathway figure: Acetic acid stress response in S
